MNXR112931: protein-N6-methyl-L-lysine,2-oxoglutarate:oxygen oxidoreductase

Reaction: formaldehyde (MNXM1364673) + CO2 (MNXM13) + succinate (MNXM25) + Protein lysine (MNXM729229) = 2-oxoglutarate (MNXM1368744) + O2 (MNXM735438) + Protein N6-methyl-L-lysine (MNXM741639)
Mass and charge balanced.
Compounds:
- formaldehyde (MNXM1364673; chebi:16842), CH2O, charge 0, SMILES [H]C([H])=O
- CO2 (MNXM13; chebi:16526), CO2, charge 0, SMILES O=C=O
- succinate (MNXM25; chebi:30031), C4H4O4, charge -2, SMILES O=C([O-])CCC(=O)[O-]
- Protein lysine (MNXM729229; keggC:C02188), C7H13N3O2*2, charge 0, SMILES [*]NC(=O)[C@H](CCCCN)NC([*])=O
- 2-oxoglutarate (MNXM1368744; chebi:16810), C5H4O5, charge -2, SMILES O=C([O-])CCC(=O)C(=O)[O-]
- O2 (MNXM735438; chebi:15379), O2, charge 0, SMILES O=O
- Protein N6-methyl-L-lysine (MNXM741639; keggC:C05544), C8H15N3O2*2, charge 0, SMILES [*]NC(=O)[C@H](CCCCNC)NC([*])=O
EC numbers: 1.14.11.27 ([histone H3]-dimethyl-L-lysine(36) demethylase); 1.14.11.65 ([histone H3]-dimethyl-L-lysine(9) demethylase); 1.14.11.67 ([histone H3]-trimethyl-L-lysine(4) demethylase)

The same reaction in each source database:
- KEGG R09511 (protein-N6-methyl-L-lysine,2-oxoglutarate:oxygen oxidoreductase): Protein N6-methyl-L-lysine + 2-Oxoglutarate + Oxygen <=> Protein lysine + Succinate + Formaldehyde + CO2
